MAP kinase kinase PBS2 (PBS2, YJL128C, UniProt P08018); also called Polymyxin B resistance protein 2, Suppressor of fluoride sensitivity 4

Organism: Saccharomyces cerevisiae S288C
EC: 2.7.12.2
General function: response to antibiotic
Specific function: Kinase involved in a signal transduction pathway that is activated by changes in the osmolarity of the extracellular environment. Seems to phosphorylate HOG1 on a tyrosine residue.

Pathways
Stress-activated signalling pathways: high osmolarity (PW002516); Stress-activated signalling pathways: high osmolarity 1469654356 (PW002970)

Gene Ontology
Function: hyperosmotic response; MAPK import into nucleus involved in osmosensory signaling pathway; ATP binding; mitotic cell cycle; cellular bud neck; N-terminal peptidyl-methionine acetylation; cytoplasm; osmosensory signaling pathway; cellular bud tip; response to antibiotic; MAP kinase kinase activity; receptor signaling protein serine/threonine kinase activity; protein phosphorylation; NatB complex; MAP-kinase scaffold activity; peptide alpha-N-acetyltransferase activity; protein tyrosine kinase activity; actin filament organization; activation of MAPK activity involved in osmosensory signaling pathway; cellular response to heat